Salb-GEM: Aromatic Acid Breakdown
Organism: Streptomyces albus J1074
1 reaction and 1 gene.
The model file names no subsystems; reactions are grouped by the subsystem or pathway that their identifiers have in BiGG, VMH, KEGG or MetaCyc, so a group may be only a fragment of its pathway.

reaction | equation | compartment | EC | gene rule | PMID
PHACTE: phenylacetyl-CoA thioesterase | H2O + Phenylacetyl-CoA -> Coenzyme A + H+ + Phenylacetic acid | cytoplasm | 3.1.2.- | XNR_2156 | -